# Plxnb1-Rnd1-Rras complex
Organism: Rattus norvegicus
Source: CORUM 5.0

Subunits:
1. Plxnb1
2. Rnd1
3. Rras